MNXR164002: phosphatidyl-myo-inositol dimannoside synthase

Reaction: GDP (MNXM1103285) + H(+) (MNXM1) + a 2,6-di-O-(alpha-D-mannosyl)-1-phosphatidyl-1D-myo-inositol (MNXM743807) = GDP-alpha-D-mannose (MNXM1104188) + a 2-O-(alpha-D-mannosyl)-1-phosphatidyl-1D-myo-inositol (MNXM728278)
Mass and charge balanced.
Compounds:
- GDP (MNXM1103285; chebi:58189), C10H12N5O11P2, charge -3, SMILES NC1=NC2=C(N=CN2[C@@H]2O[C@H](COP(=O)([O-])OP(=O)([O-])[O-])[C@@H](O)[C@H]2O)C(=O)N1
- H(+) (MNXM1; mnx:PROTON), H, charge 1, SMILES [H+]
- a 2,6-di-O-(alpha-D-mannosyl)-1-phosphatidyl-1D-myo-inositol (MNXM743807; metacycM:CPD-19886), C23H36O23P*2, charge -1, SMILES [*]C(=O)OC[C@H](COP(=O)([O-])O[C@@H]1[C@H](O[C@H]2O[C@H](CO)[C@@H](O)[C@H](O)[C@@H]2O)[C@H](O)[C@@H](O)[C@H](O)[C@H]1O[C@H]1O[C@H](CO)[C@@H](O)[C@H](O)[C@@H]1O)OC([*])=O
- GDP-alpha-D-mannose (MNXM1104188; chebi:57527), C16H23N5O16P2, charge -2, SMILES NC1=NC2=C(N=CN2[C@@H]2O[C@H](COP(=O)([O-])OP(=O)([O-])O[C@H]3O[C@H](CO)[C@@H](O)[C@H](O)[C@@H]3O)[C@@H](O)[C@H]2O)C(=O)N1
- a 2-O-(alpha-D-mannosyl)-1-phosphatidyl-1D-myo-inositol (MNXM728278; metacycM:1-PHOSPHATIDYL-MYO-INOSITOL-2-MANNOSE), C17H26O18P*2, charge -1, SMILES [*]C(=O)OC[C@H](COP(=O)([O-])O[C@H]1[C@H](O)[C@@H](O)[C@H](O)[C@@H](O)[C@H]1O[C@H]1O[C@H](CO)[C@@H](O)[C@H](O)[C@@H]1O)OC([*])=O
EC numbers: 2.4.1.346 (phosphatidyl-myo-inositol dimannoside synthase)

The same reaction in each source database:
- MetaCyc RXN-18607: GDP-alpha-D-mannose + a 2-O-(alpha-D-mannosyl)-1-phosphatidyl-1D-myo-inositol => a 2,6-di-O-(alpha-D-mannosyl)-1-phosphatidyl-1D-myo-inositol + GDP + H+
